Candidate Homo sapiens genes, from OCR of the figure and alias matching: PPOX, WDTC1, ATIC, PURB, PURA

Caption: The later steps of the established biosynthetic pathway for adenosine (2) and the proposed analogous pathway for formycin A (1) formation.
Paper: Identification and Characterization of Enzymes Catalyzing Pyrazolopyrimidine Formation in the Biosynthesis of Formycin A. Yeonjin Ko, et al. Org Lett. ;19(6):1426-1429. PMC5467530, Scheme 1
Pathway figure: The later steps of the established biosynthetic pathway for adenosine (2) and the proposed analogous pathway for formycin A (1) formation
